Pathway: biotin biosynthesis
Organism: Endomicrobium trichonymphae

Class: Cofactor biosynthesis

Sub-pathway: biotin from 7,8-diaminononanoate
Step 1 of 2: ATP-dependent dethiobiotin synthetase BioD, gene bioD (TGRD_559), UniProt B1H0L0, EC 6.3.3.3
  (7R,8S)-7,8-diammoniononanoate + CO2 + ATP = (4R,5S)-dethiobiotin + ADP + phosphate + 3 H(+) [RHEA:15805]
  Cofactors: Mg(2+)
  Location: Cytoplasm
  Evidence for the pathway: by sequence model
Step 2 of 2: Biotin synthase, gene bioB (TGRD_729), UniProt B1GYW9, EC 2.8.1.6
  (4R,5S)-dethiobiotin + (sulfur carrier)-SH + 2 reduced [2Fe-2S]-[ferredoxin] + 2 S-adenosyl-L-methionine = (sulfur carrier)-H + biotin + 2 5'-deoxyadenosine + 2 L-methionine + 2 oxidized [2Fe-2S]-[ferredoxin] [RHEA:22060]
  Cofactors: [4Fe-4S] cluster, [2Fe-2S] cluster
  Function: Catalyzes the conversion of dethiobiotin (DTB) to biotin by the insertion of a sulfur atom into dethiobiotin via a radical-based mechanism.
  Evidence for the pathway: by sequence model
